Reaction: GA46 + CO2 + succinate = 2-oxoglutarate + O2 + gibberellin A25
Mass and charge balanced.
Compounds:
- GA46 (MNXM1368703; seedM:cpd24623), C20H23O7, charge -3, SMILES C=C1C[C@]23C[C@H]1CC[C@H]2[C@]1(C(=O)[O-])C[C@H](O)C[C@@](C)(C(=O)[O-])[C@H]1[C@@H]3C(=O)[O-]
- CO2 (MNXM13; chebi:16526), CO2, charge 0, SMILES O=C=O
- succinate (MNXM25; chebi:30031), C4H4O4, charge -2, SMILES O=C([O-])CCC(=O)[O-]
- 2-oxoglutarate (MNXM1368744; chebi:16810), C5H4O5, charge -2, SMILES O=C([O-])CCC(=O)C(=O)[O-]
- O2 (MNXM735438; chebi:15379), O2, charge 0, SMILES O=O
- gibberellin A25 (MNXM8623; chebi:143959), C20H23O6, charge -3, SMILES C=C1C[C@]23C[C@H]1CC[C@H]2[C@]1(C(=O)[O-])CCC[C@@](C)(C(=O)[O-])[C@H]1[C@@H]3C(=O)[O-]

The same reaction in each source database:
- ModelSEED: O2 + 2-Oxoglutarate + GA25 = CO2 + Succinate + GA46

Names: RXN-6543.c
EC numbers: 1.14.11.-
Source identifiers: ModelSEED rxn24170
MetaNetX MNXR197068
